(+)-vincadifformine (cpd38306) in ModelSEED biochemistry

formula C21H27N2O2, charge 1; SMILES CC[C@@]12CCC[NH+]3CC[C@@]4(C(=C(C(=O)OC)C1)Nc1ccccc14)[C@H]32; InChIKey GIGFIWJRTMBSRP-NJDAHSKKSA-O

Synonyms: 3-(methoxycarbonyl)-2,3-didehydroaspidospermidin-9-ium

ChEBI 142830

Formed in:
- NADPH + dihydroprecondylocarpine acetate <=> NADP + Acetate + (+)-vincadifformine (rxn54503)
Consumed in:
- O2 + (+)-vincadifformine + reduced [NADPH--hemoprotein reductase] <=> H2O + H+ + (+)-minovincinine + oxidized [NADPH--hemoprotein reductase] (rxn54975)